Ihh (MGI:MGI:96533)
GO-CAM causal activity model. Organism: Mus musculus.

Annotated activities:
- Ihh acts causally upstream of or within chondrocyte proliferation [mutant phenotype: PMID 16935278]
- Ihh acts causally upstream of or within positive regulation of cell population proliferation [mutant phenotype: PMID 16284117, PMID 18582859]
- Ihh acts causally upstream of or within embryo development [mutant phenotype: PMID 17881493]
- Ihh acts causally upstream of or within in utero embryonic development [mutant phenotype: PMID 17881493]
- Ihh acts causally upstream of or within chondrocyte differentiation involved in endochondral bone morphogenesis [mutant phenotype: PMID 25639508]
- Ihh acts causally upstream of or within embryonic camera-type eye morphogenesis [mutant phenotype: PMID 18582859]
- Ihh acts causally upstream of or within cell differentiation (occurs in tibia; results in acquisition of features of columnar chondrocyte) [direct assay: PMID 15951842]
- Ihh acts causally upstream of or within cell maturation (results in maturation of chondrocyte) [mutant phenotype: PMID 15576404]
- Ihh acts causally upstream of or within embryonic digestive tract morphogenesis [mutant phenotype: PMID 10821773]
- Ihh acts causally upstream of or within multicellular organism growth [mutant phenotype: PMID 10821773]
- Ihh acts causally upstream of or within positive regulation of transcription by RNA polymerase II [genetic interaction: PMID 17881493]
- Ihh acts causally upstream of or within negative regulation of eye pigmentation [mutant phenotype: PMID 17464332]
- Ihh acts causally upstream of or within smoothened signaling pathway [direct assay: PMID 25639508]
- Ihh acts causally upstream of or within bone resorption [direct assay: PMID 10208865]
- Ihh acts causally upstream of or within morphogenesis of a branching structure [mutant phenotype: PMID 11044404]
- Ihh acts causally upstream of or within pattern specification process (occurs in hand) [mutant phenotype: PMID 9671585]
- Ihh acts causally upstream of or within embryonic digit morphogenesis [genetic interaction: PMID 20660756]
- Ihh acts causally upstream of or within vasculature development [mutant phenotype: PMID 17881493]
- Ihh acts causally upstream of or within vitelline membrane formation [mutant phenotype: PMID 17881493]
- Ihh acts causally upstream of or within negative regulation of cell differentiation (occurs in forelimb) [mutant phenotype: PMID 16284117]
- Ihh acts causally upstream of or within osteoblast differentiation [mutant phenotype: PMID 14973297]
- Ihh acts causally upstream of or within smooth muscle tissue development [mutant phenotype: PMID 10821773]
- Ihh acts causally upstream of or within pancreas development [mutant phenotype: PMID 10821773]
- Ihh acts causally upstream of or within embryonic skeletal joint development [mutant phenotype: PMID 17191253]
- Ihh acts causally upstream of or within cell fate specification [mutant phenotype: PMID 18582859]
- Ihh acts causally upstream of or within branching involved in blood vessel morphogenesis [mutant phenotype: PMID 15689378]
- Ihh acts causally upstream of or within epithelial cell-cell adhesion [mutant phenotype: PMID 18582859]
- Ihh acts causally upstream of or within epithelial cell morphogenesis [mutant phenotype: PMID 18582859]
- Ihh acts causally upstream of or within pancreas development (results in development of pancreas) [genetic interaction: PMID 11044404]
- Ihh acts causally upstream of or within ossification [mutant phenotype: PMID 11748145]
- Ihh acts causally upstream of or within neuron development [mutant phenotype: PMID 10821773]
- Ihh acts causally upstream of or within camera-type eye photoreceptor cell fate commitment [mutant phenotype: PMID 18582859]
- Ihh acts causally upstream of or within head morphogenesis [mutant phenotype: PMID 16935278]
- Ihh acts causally upstream of or within proteoglycan metabolic process [genetic interaction: PMID 16935278]
- Ihh acts causally upstream of or within skeletal system development (results in development of skeleton) [mutant phenotype: PMID 16278811]
- Ihh acts causally upstream of or within cartilage development [mutant phenotype: PMID 17191253]
- Ihh acts causally upstream of or within pattern specification process (occurs in foot) [mutant phenotype: PMID 9671585]
- Ihh acts causally upstream of or within positive regulation of mesenchymal cell proliferation [mutant phenotype: PMID 18582859]
- Ihh acts causally upstream of or within retinal pigment epithelium development [mutant phenotype: PMID 18582859]
- Ihh acts causally upstream of or within embryonic pattern specification [mutant phenotype: PMID 18582859]
- Ihh acts causally upstream of or within camera-type eye development [mutant phenotype: PMID 18582859]
- Ihh acts causally upstream of or within regulation of growth [genetic interaction: PMID 19590577]
- Ihh acts causally upstream of or within positive regulation of collagen biosynthetic process [direct assay: PMID 10208865]
- Ihh has protein binding [physical interaction: PMID 10050855]
- Ihh has protein binding; input Scube2 [physical interaction: PMID 25639508]
Other statements:
- Ihh (located in extracellular matrix) [direct assay: PMID 11476578]